Pathway figure: Conceptual model of four networks believed to be involved in pain processing and pain interpretation
Paper: The Impact of Alzheimer’s Disease on the Resting State Functional Connectivity of Brain Regions Modulating Pain: A Cross Sectional Study. Todd B. Monroe, et al. J Alzheimers Dis. 2017;57(1):71-83. PMC6461741, Fig. 1

Caption: Conceptual model of four networks believed to be involved in pain processing and pain interpretation. Green areas represent common structures in the sensory/discriminative (lateral) pain pathway (pINS, S1, and S2). Orange areas represent common structures identified in the affective/motivational (medial) pain pathway (ACC, AINS, dlPFC). The blue regions represent common structures in the descending modulatory system (AMY, HYPO, PAG). Red areas represent core structures in the default mode network (posterior cingulate gyrus, cuneus, hippocampus). The arrows represent multiple cortical connections between regions and systems indicating the complex interconnectedness of brain regions involved with pain. pINS, posterior insula; S1, primary somatosensory cortex; S2, secondary somatosensory cortex; ACC, anterior cingulate cortex; aINS, anterior insula; dlPFC, dorsolateral prefrontal cortex; AMY, amygdala; HYPO, hypothalamus; PAG, periaqueductal gray.
